Pathway: glycolysis
Organism: Rhizobium etli (strain CIAT 652)

Class: Carbohydrate degradation

Sub-pathway: D-glyceraldehyde 3-phosphate and glycerone phosphate from D-glucose
Step 2 of 4: Glucose-6-phosphate isomerase, gene pgi (RHECIAT_CH0000548), UniProt B3Q0A9, EC 5.3.1.9
  alpha-D-glucose 6-phosphate = beta-D-fructose 6-phosphate [RHEA:11816]
  Location: Cytoplasm
  Evidence for the pathway: by sequence model

Sub-pathway: pyruvate from D-glyceraldehyde 3-phosphate
Step 3 of 5: 2,3-bisphosphoglycerate-dependent phosphoglycerate mutase, gene gpmA (RHECIAT_CH0000213), UniProt B3PXK3, EC 5.4.2.11
  (2R)-2-phosphoglycerate = (2R)-3-phosphoglycerate [RHEA:15901]
  Evidence for the pathway: by sequence model
